Possible Drosophila melanogaster genes, matched automatically to the figure's text: ds, He, rn

Caption: Hippo pathway circuitry in Drosophila and in the mammalian liver. (A) Model of Drosophila Hippo signaling. Signaling may be initiated in response to the atypical cadherin Fat receptor activation through Ds binding. Signals are transduced through the FERM domain-containing cytoskeleton-associated protein, Merlin (Mer) and Expanded (Ex), and by Kibra, a protein that interacts with Mer and Ex. The Hippo kinase interacts with and phosphorylates the scaffold protein Sav promoting Hippo-mediated phosphorylation of the adaptor Mats and the Wts kinase. Wts is thereby activated and phosphorylates the transcriptional coactivator Yki. Phosphorylation of Yki induces its cytoplasmic retention through 14-3-3 binding. In the absence of Hippo pathway activation, Yki is mainly located in the nucleus, wherein it binds and activates various DNA biding transcription factors including Sd, Htx and Tsh to induce expression of genes implicated in cell growth and survival. B and C components of the Hippo pathway are highly conserved in mammals, wherein they have a critical role in proliferative control in the liver (mammalian orthologues are indicated with the same colour scheme as the corresponding Drosophila proteins). Although the circuitry is incompletely defined, it seems that two distinct models either in the oval cells or in hepatocytes can be proposed based on recent studies. In both cell types, inhibition of the Yki orthologue, Yap, is thought to be a critical output of the pathway. Defects upstream of Yap result in nuclear retention of Yap, which functions in association with DNA-binding transcription factors, for example, the TEAD domain transcription factors (orthologues of Sd) to regulate the expression of genes that control cell growth and survival. (B) In hepatocytes, Mst1/2 are required to phosphorylate Mob1. By analogy to Drosophila, phospho-Mob1 is likely to facilitate activation of an intermediary kinase, which phosphorylates Yap, resulting in both cytoplasmic retention by 14-3-3 binding, as well as cytoplasmic degradation after ubiquitinylation. Lats1/2 activity are unchanged by Mst1/2 inactivation suggesting the existence of a yet to be defined Mst1/2-regulated Yap kinase. The majority of the catalytically active Mst1/2 in the liver is in a truncated form that lacks the autoregulatory carboxy-terminus. The upstream activators of Mst1/2 are not defined, although Rassf family proteins, could link Mst1/2 to extracellular signals facilitating activation before the proteolytic cleavage. Sav1 does not seem to have a role in Yap regulation in hepatocytes. (C) In oval cells, Sav1 controls total Yap protein levels and levels in the nucleus through yet to be defined mechanisms. The relationship of Sav1 to the Mst1/2 activation state and the phosphorylation of Yap is not clear, although the Mst1/2-controlled phosphorylation of Yap-Ser127 is unaffected by Sav1 inactivation. Mst1/2 have not been studied specifically in oval cells, however, the increase in oval cells following Mst1/2 inactivation indicate an important regulatory role for these kinases in oval cells. The components upstream of these pathways are incompletely defined, although cell–cell contact is likely to be an important stimulus.
Paper: Mst1/2 signalling to Yap: gatekeeper for liver size and tumour development. J Avruch, et al. Br J Cancer. 2011 Jan 4;104(1):24-32. PMC3039822, F1
Pathway figure: Hippo pathway circuitry in Drosophila and in the mammalian liver
